MNXR95148: Acyl-[acyl-carrier-protein] synthetase (n-C8:0)

Reaction: diphosphate + AMP + Octanoyl-ACP (n-C8:0ACP) = ATP + acyl carrier protein + octanoate
Not balanced or not checked.
Compounds:
- diphosphate (MNXM11; chebi:33019), HO7P2, charge -3, SMILES [H]OP(=O)([O-])OP(=O)([O-])[O-]
- AMP (MNXM728294; chebi:456215), C10H12N5O7P, charge -2, SMILES NC1=NC=NC2=C1N=CN2[C@@H]1O[C@H](COP(=O)([O-])[O-])[C@@H](O)[C@H]1O
- Octanoyl-ACP (n-C8:0ACP) (MNXM90185; biggM:ocACP), C19H35N2O8PS*, charge -1, SMILES [*]OP(=O)([O-])OCC(C)(C)C(O)C(=O)NCCC(=O)NCCSC(=O)CCCCCCC
- ATP (MNXM3; chebi:30616), C10H12N5O13P3, charge -4, SMILES NC1=NC=NC2=C1N=CN2[C@@H]1O[C@H](COP(=O)([O-])OP(=O)([O-])OP(=O)([O-])[O-])[C@@H](O)[C@H]1O
- acyl carrier protein (named as in the source reaction)
- octanoate (MNXM750; chebi:25646), C8H15O2, charge -1, SMILES CCCCCCCC(=O)[O-]
EC numbers: 6.2.1.l

The same reaction in each source database:
- BiGG AACPS9 (Acyl-[acyl-carrier-protein] synthetase (n-C8:0)): AMP C10H12N5O7P + Octanoyl-ACP (n-C8:0ACP) + Diphosphate = Acyl carrier protein + ATP C10H12N5O13P3 + Octanoate (n-C8:0)
